Estriol
Oncorhynchus mykiss, Comparative Toxicogenomics Database, MeSH D004964

Estriol binds to protein:
- ER (PMID 16398133)
- ESR1 (PMID 11162928)
